# [heparan sulfate]-glucosamine 3-sulfotransferase 4
KEGG ortholog K09678
Symbol: HS3ST4
EC: 2.8.2.-

Functional classification
- KEGG Orthology (KO) > Brite Hierarchies > Protein families: metabolism > Glycosyltransferases
- Glycosyltransferases > Unclassified > Sulfotransferases

Genes in model organisms
- Homo sapiens (human): HS3ST4
- Mus musculus (house mouse): Hs3st4
- Rattus norvegicus (rat): Hs3st4
- Danio rerio (zebrafish): hs3st4

Cross-references
- GO: 0008467

References
- Shworak NW et al. Multiple isoforms of heparan sulfate D-glucosaminyl 3-O-sulfotransferase. Isolation, characterization, and expression of human cdnas and identification of distinct genomic loci. J Biol Chem 274:5170-84 (1999) PMID:9988767
